mRNA processing
Organism: Homo sapiens
Source: UniProt keyword, keyword

Members (389):
1. A1CF, AAR2, ACIN1, ADAR, ADARB1, ADARB2, AFF2, AICDA, AKAP17A, AKAP8L, ALYREF, APOBEC1, APOBEC2, APOBEC4, AQR, ARB2A, ARGLU1, ARL6IP4, ARMC7, ARVCF, BCAS2, BRDT, BUD13, BUD31, C1QBP, C9orf78, CACTIN, CASC3, CCAR2, CD2BP2, CDC40, CDC5L, CDK12, CDK13, CELF1, CELF2, CELF3, CELF4, CELF5, CELF6, CENATAC, CIR1, CLASRP, CLNS1A, CLP1, CMTR1, CMTR2, CNOT6L, CPEB1, CPSF1
2. CPSF2, CPSF3, CPSF4, CPSF6, CPSF7, CRIPT, CRNKL1, CSDC2, CSTF1, CSTF2, CSTF2T, CSTF3, CTNNBL1, CWC15, CWC22, CWC25, DBR1, DCPS, DDX1, DDX17, DDX20, DDX23, DDX39A, DDX39B, DDX41, DDX46, DDX47, DDX5, DHX15, DHX16, DHX35, DHX38, DHX8, DHX9, DUS3L, ECD, EFTUD2, EIF4A3, ELAVL4, ESRP1, ESRP2, ESS2, FAM50A, FASTKD5, FIP1L1, FMR1, FRG1, GCFC2, GEMIN2, GEMIN4
3. GEMIN5, GEMIN6, GEMIN7, GEMIN8, GPKOW, GRSF1, H2AB1, H2AB3, HABP4, HNRNPA1, HNRNPA1L2, HNRNPA2B1, HNRNPA3, HNRNPC, HNRNPF, HNRNPH1, HNRNPH3, HNRNPK, HNRNPM, HNRNPR, HNRNPU, HOXB-AS3, HSF1, HSPA8, HTATSF1, IK, ISY1, IVNS1ABP, IWS1, JMJD6, KHDC4, KHDRBS1, KHDRBS2, KHDRBS3, KHSRP, KIN, LARP7, LGALS3, LSM1, LSM10, LSM11, LSM2, LSM3, LSM4, LSM5, LSM6, LSM7, LSM8, LUC7L3, MAGOH
4. MAGOHB, MBNL1, MBNL2, MBNL3, MFAP1, MTPAP, MTREX, NBDY, NCBP1, NCBP2, NCBP3, NOL3, NONO, NOVA1, NOVA2, NRDE2, NSRP1, NUDT21, PABPC1, PABPN1, PAN2, PAN3, PAPOLA, PAPOLB, PAPOLG, PCF11, PDE12, PHF5A, PLRG1, PNN, PNPT1, PPIE, PPIH, PPIL1, PPIL2, PPIL3, PPP1R8, PPP4R2, PPWD1, PQBP1, PRKRIP1, PRP4K, PRPF18, PRPF19, PRPF3, PRPF31, PRPF38A, PRPF38B, PRPF39, PRPF4
5. PRPF40A, PRPF40B, PRPF6, PRPF8, PTBP1, PTBP2, PTBP3, PTCD2, PUF60, PUS1, PUS7, PUS7L, QKI, RALY, RAMAC, RBFOX1, RBFOX2, RBFOX3, RBM10, RBM11, RBM15B, RBM17, RBM20, RBM22, RBM23, RBM24, RBM25, RBM28, RBM38, RBM39, RBM4, RBM47, RBM48, RBM4B, RBM5, RBM8A, RBMX, RBMX2, RBMXL1, RBMY1A1, RBMY1B, RBMY1C, RBMY1D, RBMY1E, RBMY1F, RNF113A, RNGTT, RNMT, RNPC3, RNPS1
6. RPUSD2, RPUSD3, RPUSD4, RRP1B, RSRC1, SAP18, SART1, SART3, SCAF1, SCAF11, SCNM1, SDE2, SF1, SF3A1, SF3A2, SF3A3, SF3B1, SF3B2, SF3B3, SF3B4, SF3B5, SF3B6, SFPQ, SFSWAP, SLBP, SLU7, SMN1, SMNDC1, SMU1, SNIP1, SNRNP200, SNRNP25, SNRNP27, SNRNP35, SNRNP40, SNRNP48, SNRNP70, SNRPA, SNRPA1, SNRPB, SNRPB2, SNRPD1, SNRPD2, SNRPD3, SNRPE, SNRPF, SNRPG, SNRPGP15, SNU13, SNW1
7. SON, SREK1, SREK1IP1, SRPK1, SRPK2, SRRM1, SRRM2, SRRM4, SRSF1, SRSF10, SRSF11, SRSF12, SRSF2, SRSF3, SRSF4, SRSF5, SRSF6, SRSF7, SRSF8, SRSF9, SRSP, SSU72, SSU72L1, SSU72L2, SSU72L3, SSU72L4, SSU72L5, SSU72L6, STRAP, SUGP1, SUGP2, SUPT6H, SYF2, SYMPK, SYNCRIP, TARDBP, TENT2, TENT4A, TENT4B, TFIP11, THOC1, THOC2, THOC3, THOC5, THOC6, THOC7, THRAP3, TIA1, TRA2A, TRA2B
8. TRMT2A, TRUB1, TRUB2, TSEN15, TSEN2, TSEN34, TSEN54, TSSC4, TTF2, TUT1, TXNL4A, TXNL4B, U2AF1, U2AF1L4, U2AF2, USP39, USP49, VIRMA, WBP11, WBP4, WDR33, WDR83, WTAP, XAB2, XRN2, YBX1, YJU2, YTHDC1, ZC3H13, ZCCHC8, ZCRB1, ZFP36L1, ZMAT2, ZMAT5, ZNF326, ZNF830, ZPR1, ZRANB2, ZRSR2